Organism: Homo sapiens
Source: CollecTRI
Content: signed transcription factor to target gene interactions collected from curated and text-mined resources

Targets with no sign in the literature, counted as activated by default (1):
- IFNG (interferon gamma): ExTRI; PMID 10330182

Transcription factor: SP140 (SP140 nuclear body protein)
